Pathway: isopentenyl diphosphate biosynthesis via DXP pathway
Organism: Anaeromyxobacter dehalogenans (strain 2CP-C)

Class: Isoprenoid biosynthesis

Sub-pathway: isopentenyl diphosphate from 1-deoxy-D-xylulose 5-phosphate
Step 2 of 6: Bifunctional enzyme IspD/IspF, gene ispDF (Adeh_1272), UniProt Q2IQG8, EC 2.7.7.60, 4.6.1.12
  2-C-methyl-D-erythritol 4-phosphate + CTP + H(+) = 4-CDP-2-C-methyl-D-erythritol + diphosphate [RHEA:13429]
  4-CDP-2-C-methyl-D-erythritol 2-phosphate = 2-C-methyl-D-erythritol 2,4-cyclic diphosphate + CMP [RHEA:23864]
  Cofactors: a divalent metal cation
  Evidence for the pathway: by sequence model
Step 3 of 6: 4-diphosphocytidyl-2-C-methyl-D-erythritol kinase, gene ispE (Adeh_0123), UniProt Q2IM67, EC 2.7.1.148
  4-CDP-2-C-methyl-D-erythritol + ATP = 4-CDP-2-C-methyl-D-erythritol 2-phosphate + ADP + H(+) [RHEA:18437]
  Evidence for the pathway: by sequence model
Step 4 of 6: Bifunctional enzyme IspD/IspF, gene ispDF (Adeh_1272), UniProt Q2IQG8, EC 2.7.7.60, 4.6.1.12
  2-C-methyl-D-erythritol 4-phosphate + CTP + H(+) = 4-CDP-2-C-methyl-D-erythritol + diphosphate [RHEA:13429]
  4-CDP-2-C-methyl-D-erythritol 2-phosphate = 2-C-methyl-D-erythritol 2,4-cyclic diphosphate + CMP [RHEA:23864]
  Cofactors: a divalent metal cation
  Function: Bifunctional enzyme that catalyzes the formation of 4-diphosphocytidyl-2-C-methyl-D-erythritol from CTP and 2-C-methyl-D-erythritol 4-phosphate (MEP) (IspD), and catalyzes the conversion of 4-diphosphocytidyl-2-C-methyl-D-erythritol 2-phosphate (CDP-ME2P) to 2-C-methyl-D-erythritol 2,4-cyclodiphosphate (ME-CPP) with a corresponding release of cytidine 5-monophosphate (CMP) (IspF).
  Evidence for the pathway: by sequence model
